Reaction: Glycerate 3-phosphate + ddCTP <-> Glycerate 1,3-bisphosphate + ddCDP (SABIO-RK)

Homo sapiens: phosphoglycerate kinase (EC 2.7.2.3), PGK1 (P00558). Source: Phosphorylation of pyrimidine L-deoxynucleoside analog diphosphates. Kinetics of phosphorylation and dephosphorylation of nucleoside analog diphosphates and triphosphates by 3-phosphoglycerate kinase (PMID 12080078).
  - Glycerate 3-phosphate + ddCTP => ddCDP + Glycerate 1,3-bisphosphate; tissue Hep-G2 cell; rate law Michaelis-Menten; recombinant; pH 7.5, 37 °C; Km(ddCTP) 0.0006928 ± 6.01e-05 M, kcat 0.015 ± 0.0006667 s^-1, concentration(Glycerate 3-phosphate) 0.004 M
  - ddCTP + Glycerate 3-phosphate => Glycerate 1,3-bisphosphate + ddCDP; tissue Hep-G2 cell; Km(ddCTP) 0.0001902 ± 6.8e-06 M, kcat 0.02 ± 0.005 s^-1, concentration(Glycerate 3-phosphate) 0.004 M
  - Glycerate 3-phosphate + ddCTP => ddCDP + Glycerate 1,3-bisphosphate; tissue Hep-G2 cell; Km(ddCTP) 0.0001624 ± 1.3e-06 M, concentration(Glycerate 3-phosphate) 0.004 M, kcat 0.01833 ± 0.0008333 s^-1
  - ddCTP + Glycerate 3-phosphate => Glycerate 1,3-bisphosphate + ddCDP; tissue Hep-G2 cell; kcat 0.05 ± 0.015 s^-1, concentration(Glycerate 3-phosphate) 0.004 M, Km(ddCTP) 0.0002875 ± 1.07e-05 M
  - Glycerate 3-phosphate + ddCTP => ddCDP + Glycerate 1,3-bisphosphate; tissue Hep-G2 cell; concentration(Glycerate 3-phosphate) 0.004 M, Km(ddCTP) 0.0006004 ± 1.16e-05 M, kcat 0.045 ± 0.006667 s^-1